MNXR162640: reaction in the MetaNetX namespace

Reaction: Selenoprotein = L-Selenocysteinyl-tRNA(Sec)
Not balanced or not checked.
Compounds:
- Selenoprotein (MNXM1094115; biggM:selprotein)
- L-Selenocysteinyl-tRNA(Sec) (MNXM1104770; biggM:sectrna), C18H30NO17P2Se*3, charge 0, SMILES [*][C@@H]1O[C@H](COP(=O)(O)O[C@H]2[C@@H](O)[C@H]([*])O[C@@H]2COP(=O)(O)O[C@H]2[C@@H](O)[C@H]([*])O[C@@H]2CO)[C@@H](OC(=O)[C@@H](N)C[SeH])[C@H]1O

The same reaction in each source database:
- BiGG SELP: Selenoprotein = L-Selenocysteinyl-tRNA(Sec)
